Organism: Homo sapiens
Source: DGIdb, category

Members (97):
ACP1, CDC14A, CDC14B, CDC25A, CDC25B, CDC25C, CDKN3, CTDP1, CTDSPL2, DLG1, DUSP1, DUSP10, DUSP11, DUSP12, DUSP13A, DUSP13B, DUSP14, DUSP15, DUSP16, DUSP18, DUSP19, DUSP2, DUSP21, DUSP22, DUSP23, DUSP26, DUSP29, DUSP3, DUSP4, DUSP5, DUSP6, DUSP7, DUSP8, DUSP9, EPM2A, MTM1, PDXP, PPM1H, PPP1CA, PPP1CC, PPP2CA, PPP2R5A, PPP2R5D, PPP4R1, PPP5C, PTEN, PTP4A1, PTP4A2, PTP4A3, PTPA
PTPDC1, PTPN1, PTPN11, PTPN12, PTPN13, PTPN14, PTPN18, PTPN2, PTPN20, PTPN21, PTPN22, PTPN23, PTPN3, PTPN4, PTPN5, PTPN6, PTPN7, PTPN9, PTPRA, PTPRB, PTPRC, PTPRD, PTPRE, PTPRF, PTPRG, PTPRH, PTPRJ, PTPRK, PTPRM, PTPRN, PTPRN2, PTPRO, PTPRQ, PTPRR, PTPRS, PTPRT, PTPRU, PTPRZ1, RNGTT, SSH1, SSH2, SSH3, STYX, STYXL1, TIMM50, TNS1, TNS3

Category: PROTEIN PHOSPHATASE